p2ry12 (ZFIN:ZDB-GENE-110208-4)
GO-CAM causal activity model. Organism: Danio rerio.

Annotated activities:
- p2ry12 acts causally upstream of or within microglial cell activation [mutant phenotype: PMID 22632801]